Causal activity model. Organism: Saccharomyces cerevisiae S288C.

1. G-quadruplex DNA binding, enabled by SUB1 [direct assay: PMID 25813861]

Gene products: SUB1

Model: Yeast transcription co-activator Sub1 binds G-quadruplex DNA